Organism: Homo sapiens

Regulation collected from pathway and interaction resources:
- Binding partners, no direction known: NFKB1 [HPRD, Lit-BM-17, SPIKE; PMID 14624448, 17145710]; RELA [HPRD, SPIKE; PMID 14624448, 17145710]; S100A8 [HPRD, SPIKE; PMID 16169070]

Intercellular roles and location: intracellular, transmembrane

Target: PDCD11
Identifier: Q14690
Protein name: Protein RRP5 homolog